mmu-miR-675-3p
Mus musculus, miRTarBase

Content: experimentally tested microRNA to target interactions; genes are those of the organism named

Weak evidence from HITS-CLIP, PMID 21258322 (4):
- Ccdc127 (coiled-coil domain containing 127)
- Myo1e (myosin IE)
- Pstpip2 (proline-serine-threonine phosphatase-interacting protein 2)
- Rab9b (RAB9B, member RAS oncogene family)

Weak evidence from HITS-CLIP, PMID 23142080 (2):
Vdr Slamf1

Weak evidence from HITS-CLIP, PMID 23597149 (2):
- Il18r1 (interleukin 18 receptor 1)
- Slc6a6 (solute carrier family 6 (neurotransmitter transporter, taurine), member 6)

Weak evidence from HITS-CLIP, PMID 25083871 (14):
Prr11 Flrt1 Lrrc40 Slc15a5 Wnt7a P4ha3 Atosb Sema5b Tmco1 Sema5a Nsd2 Zfp46 Zc3h12a Ell2
